MNXR156070: Enoyl-CoA hydratase (18:3(2E,9Z,12Z))

Reaction: 3-hydroxy-(9Z,12Z)-octadecadienoyl-CoA = (2E,9Z,12Z)-octadecatrienoyl-CoA + H2O
Not balanced or not checked.
Compounds:
- 3-hydroxy-(9Z,12Z)-octadecadienoyl-CoA (MNXM1091818; biggM:3hod912coa)
- (2E,9Z,12Z)-octadecatrienoyl-CoA (MNXM1093487; biggM:od2912coa)
- H2O (WATER; mnx:WATER), H2O, charge 0, SMILES [H]O[H]

The same reaction in each source database:
- BiGG ECH183_2E9Z12Z_m (Enoyl-CoA hydratase (18:3(2E,9Z,12Z))): 3-hydroxy-(9Z,12Z)-octadecadienoyl-CoA = H2O H2O + (2E,9Z,12Z)-octadecatrienoyl-CoA
